MetaCyc pathway class: Sesquiterpenoid Degradation

ModelSEED biochemistry holds 11 reactions in this class.

Broader classes: Plant Hormone Degradation; Hormone Degradation; Terpenoid Degradation; Secondary Metabolite Degradation; Degradation/Utilization/Assimilation

Pathways whose reactions all fall in this class (4):
- abscisic acid degradation by glucosylation (4 reactions)
- abscisic acid degradation to 7'-hydroxyabscisate (1 reactions)
- abscisic acid degradation to neophaseic acid (2 reactions)
- abscisic acid degradation to phaseic acid (4 reactions)